ENPP6, ectonucleotide pyrophosphatase/phosphodiesterase 6 (Homo sapiens)

Lipid-related gene in the LIPID MAPS Proteome Database (LMP006342). Gene ID 133121. UniProt Q6UWR7.

Synonyms: NPP6
Alternate names: ectonucleotide pyrophosphatase/phosphodiesterase family member 6; NPP-6; E-NPP 6; GPC-Cpde; B830047L21Rik; glycerophosphocholine cholinephosphodiesterase; choline-specific glycerophosphodiester phosphodiesterase
Map Location: 4q35.1
EC Number: 3.1.4.-
Biophysicochemical Properties: Kinetic parameters: KM=344 uM for GPC ; KM=296 uM for 12:0-LPC ; KM=440 uM for 14:0-LPC ; KM=165 uM for 16:0-LPC ; KM=434 uM for 18:2-LPC ; KM=563 uM for 20:4-LPC ; Vmax=484 nmol/min/mg enzyme with GPC as substrate ; Vmax=463 nmol/min/mg enzyme with 12:0-LPC as substrate ; Vmax=367 nmol/min/mg enzyme with 14:0-LPC as substrate ; Vmax=89 nmol/min/mg enzyme with 16:0-LPC as substrate ; Vmax=285 nmol/min/mg enzyme with 18:2-LPC as substrate ; Vmax=470 nmol/min/mg enzyme with 20:4-LPC as substrate ; pH dependence: Optimum pH is 8.5-7.5. ;
Catalytic Activity: A lysophosphatidylcholine + H(2)O = a monoacylglycerol + phosphocholine.
Catalytic Activity: sn-glycero-3-phosphocholine + H(2)O = glycerol + phosphocholine.
Cofactor: Name=a divalent metal cation; Xref=ChEBI
Enzyme Regulation: Inhibited by EDTA and EGTA in vitro.
Function: Choline-specific glycerophosphodiester phosphodiesterase. The preferred substrate may be lysosphingomyelin (By similarity). Hydrolyzes lysophosphatidylcholine (LPC) to form monoacylglycerol and phosphorylcholine but not lysophosphatidic acid, showing it has a lysophospholipase C activity. Has a preference for LPC with short (12:0 and 14:0) or polyunsaturated (18:2 and 20:4) fatty acids. Also hydrolyzes glycerophosphorylcholine and sphingosylphosphorylcholine efficiently. Hydrolyzes the classical substrate for phospholipase C, p-nitrophenyl phosphorylcholine in vitro, while it does not hydrolyze the classical nucleotide phosphodiesterase substrate, p-nitrophenyl thymidine 5'- monophosphate. Does not hydrolyze diacyl phospholipids such as phosphatidylethanolamine, phosphatidylinositol, phosphatidylserine, phosphatidylglycerol and phosphatidic acid.
Similarity: Belongs to the nucleotide pyrophosphatase/phosphodiesterase family.
Subcellular Location: Cell membrane ; Lipid-anchor, GPI-anchor . Note=A small amount of the protein may be found in the extracellular milieu.
Subunit: Homodimer; disulfide-linked.
Tissue Specificity: Predominantly expressed in kidney and brain. In the kidney, expressed specifically in the proximal tubules and thin descending limbs of Henle (at protein level).
KEGG pathways: Ether lipid metabolism
GO function: glycerophosphocholine cholinephosphodiesterase activity (IDA); glycerophosphodiester phosphodiesterase activity (IEA); phosphoric diester hydrolase activity (IDA)
GO process: choline metabolic process (IDA); lipid catabolic process (IEA); lipid metabolic process (IDA)
GO component: anchored component of membrane (IEA); extracellular region (IDA); extracellular vesicular exosome (IDA); plasma membrane (IDA)
Domains: Alkaline phosphatase-like, alpha/beta/alpha; Alkaline-phosphatase-like, core domain; Ectonucleotide pyrophosphatase/phosphodiesterase family; Type I phosphodiesterase/nucleotide pyrophosphatase/phosphate transferase